# ZNF385A
Organism: Homo sapiens
Identifier: Q96PM9
Protein name: Zinc finger protein 385A

Regulation collected from pathway and interaction resources:
1. Signalling regulators without a cited paper, each activates ZNF385A: MAPK8 [Wang]
2. AR (Androgen receptor) regulates transcription of ZNF385A [HTRIdb; PMID 20610535]
3. Binding partners, no direction known: TP53 [KEGG]

Intercellular roles and location: intracellular